Organism: Bacillus anthracis (strain CDC 684 / NRRL 3495)

Member: Phosphatidylglycerol--prolipoprotein diacylglyceryl transferase, gene lgt (BAMEG_5444), UniProt C3LED1, EC 2.5.1.145
  L-cysteinyl-[prolipoprotein] + a 1,2-diacyl-sn-glycero-3-phospho-(1'-sn-glycerol) = an S-1,2-diacyl-sn-glyceryl-L-cysteinyl-[prolipoprotein] + sn-glycerol 1-phosphate + H(+) [RHEA:56712]
  Location: Cell membrane; Multi-pass membrane protein
  Function: Catalyzes the transfer of the diacylglyceryl group from phosphatidylglycerol to the sulfhydryl group of the N-terminal cysteine of a prolipoprotein, the first step in the formation of mature lipoproteins.
  Evidence for the pathway: by sequence model

Pathway: lipoprotein biosynthesis (diacylglyceryl transfer) (protein modification) in Bacillus anthracis (strain CDC 684 / NRRL 3495).
